Organism: Homo sapiens

Regulation collected from pathway and interaction resources:
- MASP2 (Mannan-binding lectin serine protease 2) activates [this gene product] [HINT, InnateDB, SIGNOR, Wang; PMID 22071314, 22949645, 27599733, 34290717, 36100602, 17204478]
- C1QA+C1QB+C1QC+C1R+C1S complex activates [this gene product] [SIGNOR; PMID 9087411]
- C1S (Complement C1s subcomponent) activates [this gene product] [InnateDB, Wang; PMID 22949645]
- MASP1 (Mannan-binding lectin serine protease 1) activates [this gene product] [SIGNOR, Wang; PMID 9087411]
- Signalling regulators without a cited paper, each activates [this gene product]: C1QA, C1QB, C1QC, C1R [Wang]
- Signalling regulators without a cited paper, each inhibits [this gene product]: C4BPA, C4BPB [Wang]
- SP1 (Transcription factor Sp1) induces transcription of [this gene product] [TFactS, TRRUST, DoRothEA confidence D; PMID 9574539]
- Cleavage at Arg679 by MASP1 [SIGNOR; PMID 9087411]; C1R [SIGNOR; PMID 9087411]; C1QC [SIGNOR; PMID 9087411]; C1QA [SIGNOR; PMID 9087411]; C1QB [SIGNOR; PMID 9087411]; C1S [SIGNOR; PMID 9087411]; MASP2 [SIGNOR; PMID 17204478]
- Cleavage at Arg756 by MASP1 [SIGNOR; PMID 9087411]; C1R [SIGNOR; PMID 9087411]; C1QC [SIGNOR; PMID 9087411]; C1QA [SIGNOR; PMID 9087411]; C1QB [SIGNOR; PMID 9087411]; C1S [SIGNOR; PMID 9087411]; MASP2 [SIGNOR; PMID 17204478]
- Cleavage at Gly1446 by MASP1 [SIGNOR; PMID 9087411]; C1R [SIGNOR; PMID 9087411]; C1QC [SIGNOR; PMID 9087411]; C1QA [SIGNOR; PMID 9087411]; C1QB [SIGNOR; PMID 9087411]; C1S [SIGNOR; PMID 9087411]; MASP2 [SIGNOR; PMID 17204478]
- Binding partners, no direction known: APC [SPIKE; PMID 20936779]; C4B+2 [HINT, Wang; PMID 22071314, 22811680, 32769120, 34290717]; CST3 [HPRD, SPIKE; PMID 2304899, 16713569]

Intercellular roles and location: extracellular, intracellular, secreted
SIGNOR pathways: Complement Signaling

Target: C4A
Identifier: P0C0L4
Protein name: Complement C4-A